Protein complexes predicted from mass spectrometry experiments, hu.MAP 3.0, confidence level 5 of 6 (1 is the highest)
Organism: Homo sapiens

Complex 11116.1: LIFR, PAQR3, MARCHF1, ZNRF3, TMEM98
Complex 11117.1: MSTN, GDF11, PDIA6, TXNRD1, PRTG
Complex 11118.1: RRAS, RAB5C, RAB7A, RAC3, RAB14, RAP1B, RRAS2, RAB1A, RAP1A, RAP2C
Complex 11119.1: CDC45, MCM3, MCM4, MCM5, MCM7, MCM6, GINS1, GINS4, GINS3, MCMBP, TIPIN, CLSPN, TIMELESS, GINS2
Complex 11120.1: TSPOAP1, RFTN2, STEAP2, CD244, POMT2, POMT1
Complex 11121.1: PRMT5, FARP2, EPB41, CIRBP, WWC1, WDR77, RIOK1, COPRS, RBFOX1, EPB41L3
Complex 11122.1: ERP29, ARSI, SUMF2, ARSG
Complex 11123.1: VAMP2, SLC14A1, SYPL1
Complex 11124.1: CCDC91, BIRC6, ANGPTL3
Complex 11125.1: TYROBP, PPY, DNM2, DNM1, PARP14, LYPD6, ELOVL4, SIRAL2, DNM3
Complex 11126.1: LILRA1, LILRB2, LILRA3, LILRB1, LILRA6
Complex 11127.1: GJB3, GJB5, CALHM2, PRND
Complex 11128.1: SEC24D, SEC24A, SEC24B, C8G, SEC24C, SEC23A, SEC23B, SEC23IP
Complex 11129.1: NACA, ZNF544, ZNF227, MAP3K20, ABCF2
Complex 11130.1: SARS1, RAB3GAP1, SIRT2, RAB3GAP2, GPAM
Complex 11131.1: SYCE3, CENPE, CAMSAP2, PKN1, KIZ, CCDC57, MAP3K15, SCLT1, KIFC3
Complex 11132.1: EEF2, TRAF7, SLC25A48, CYTH4
Complex 11133.1: DCLK1, DCX, LPL, BTN1A1, PLIN2
Complex 11135.1: AKAP3, PRKAR1A, MAP2, PRKAR2A, PRKACA, PRKACG, PRKACB, AKAP5, PRKAR1B, PRKAR2B, PRKX, AKAP13, SPA17, PDE4DIP, CRYBG3, AKAP14, GPR161, AKAP1, CDK5RAP2, AKAP9, AKAP19, ROPN1B, ROPN1, SCN11A, AKAP11, PALM2AKAP2
Complex 11136.1: FGF2, CD44, IL7R, SDC1, SDC4, SDC2, HADHA, HADHB, DHRS2, GPR50, USF3, TMEFF1, MTNAP1, PRDM10, GMEB2, GMEB1
Complex 11137.1: DNM2, DNM1, LYPD6, ELOVL4, DNM3
Complex 11138.1: ADSS2, RCVRN, SCRN3, SMYD1
Complex 11139.1: FANCC, SLC45A3, FANCE
Complex 11140.1: ADAR, ADARB1, ZNF354B
Complex 11141.1: DDAH1, PLS1, PTGR1, STING1, METTL6
Complex 11142.1: ZNRD2, INF2, PARP14, TSTD2, BBS10, PHLDA1, PALLD, PSD3
Complex 11143.1: MYOM2, CHRNE, ICAM4, CHST3, C1QTNF7
Complex 11144.1: HOXB8, CCNF, GKN2, FAM110D, ACBD6
Complex 11145.1: EPX, OR13C3, TMEM74
Complex 11146.1: RFPL1, RFPL2, RFPL3, ASNSD1
Complex 11147.1: GOLGA8A, SCGB2A1, SCGB1D1, LCN1, GNMT, PRR4, HBM, SPATA4, CCDC148, OR13C3, CAPSL, PMEPA1, SNX27, LACRT
Complex 11148.1: CHRM4, GSPT1, IREB2, ETF1, MKRN3, PABPC1L, GSPT2, PABPC5, MKRN2
Complex 11149.1: TNFRSF10A, TNFRSF10B, CFLAR, PTPRF, IFNGR1, JAK1, PTPRD, ACVR2A, EPHA2, BMPR1A, ACVR1B, TGFBR2, CSNK1G2, CX3CL1, FADD, PTPRS, ACVR2B, CASP8, UGCG, IL20RB, LRP10, PLEKHH3, LAPTM4B, RNF149, RNF133, KCNE4, RELT, OSMR, TMEM204, NDFIP1, SYT11, CSNK1G1
Complex 11150.1: TIMD4, CINP, AIRIM
Complex 11151.1: OR7A5, GADL1, LRRC52, OR10A4
Complex 11152.1: SH3BP5L, BICD1, THG1L
Complex 11153.1: PLRG1, C1orf52, LINS1, YJU2
Complex 11154.1: KLRC3, GALNT13, TAS1R2, ADAM2, LRRC3
Complex 11155.1: MAP7, PROSER1, MAP7D3, RBM14, TEP1
Complex 11156.1: TUBAL3, TXNDC9, DNAJA1, TUBA1B, EXT1, TUBA1A, TCP11L2, TUBA1C
